Organism: Homo sapiens
Source: UniProt tissue, tissue

Members (26):
1. C5AR2, CHST8, CYP26B1, DHCR24, DIP2B, DMPK, DNAJC6, FEV, GPR20, GPR21, GPR87, HPSE2, KCNB1, KIAA0513, KISS1R, LPAR4, MTUS1, OXGR1, PAQR9, PATE2, SLC29A1, SLC29A4, TAAR2, TAAR3P, TBC1D23, TM4SF20

Category: Pons